Atn1 (MGI:MGI:104725)
Organism: Mus musculus
Type: Gene Ontology causal activity model

Annotated activities:
- Atn1 acts causally upstream of or within negative regulation of transcription by RNA polymerase II [direct assay: PMID 16702404]
- Atn1 acts causally upstream of or within multicellular organism growth [mutant phenotype: PMID 19681162]
- Atn1 acts causally upstream of or within response to food [mutant phenotype: PMID 19681162]
- Atn1 acts causally upstream of or within cell killing [direct assay: PMID 12464607]
- Atn1 acts causally upstream of or within spermatogenesis [mutant phenotype: PMID 19681162]
- Atn1 acts causally upstream of or within post-embryonic development [mutant phenotype: PMID 19681162]
- Atn1 acts causally upstream of or within determination of adult lifespan [mutant phenotype: PMID 19681162]
- Atn1 acts causally upstream of or within male gonad development [mutant phenotype: PMID 19681162]
- Atn1 has protein binding; input Nr2e1 [physical interaction: PMID 16702404]
- Atn1 has transcription coactivator activity [direct assay: PMID 17150957]
- Atn1 has transcription corepressor activity [genetic interaction: PMID 16702404]
Other statements:
- Atn1 (located in cytoplasm) [direct assay: PMID 19681162]
- Atn1 (located in nucleus) [direct assay: PMID 12464607]